Regulator: doramapimod
Type: chemical
Organism: Homo sapiens
Identifier: CHEBI:40953

Targets:
doramapimod (chemical) down-regulates the activity of MAPK14 by chemical inhibition. PMID 22037378
doramapimod (chemical) down-regulates MAPK14 by chemical inhibition. Other
doramapimod (chemical) down-regulates TNF by chemical inhibition. Other